Relations between molecules in a Homo sapiens pathway from PathBank.
The pairs below are inferred automatically from reactions and complexes. Any citations are for those, not for the pair itself.

- histamine affects HRH1 [PMID 2419744, 11238657, 12147327, 16354729, 18360087, 23333628].
- 1-phosphatidyl-1D-myo-inositol 4,5-bisphosphate is consumed under control of PLCB1 [PMID 11672421, 11752597, 15219998, 15343367, 17376402].
- 1-phosphatidyl-1D-myo-inositol 4,5-bisphosphate is used to produce 1D-myo-inositol 1,4,5-trisphosphate [PMID 7486687, 10579907, 11399424, 11672421, 11752597, 13678960 and 5 more]; 1,2-diacyl-sn-glycerol.
- PLCB1 controls production of 1D-myo-inositol 1,4,5-trisphosphate [PMID 1319997, 1328213, 1708307, 2558572, 3144974, 7683662 and 35 more]; 1,2-diacyl-sn-glycerol [PMID 1333955, 1374290, 1376928, 1599430, 1644792, 1705565 and 20 more].
- ITPR1 controls transport of the chemical calcium(2+) [PMID 1693919, 11413485, 12471263, 15545263, 16920709, 17429043 and 5 more].
- Found in complexes with one another: GNAQ, GNB1, GNG2, HRH1 [PMID 7972043, 9238069, 10518015, 15004227, 15782186, 16099817 and 3 more].
- GNAQ interacts with PLCB1 [PMID 11753430, 12193606, 16754659].
- NFKB1 interacts with PRKCB.

Genes (8): GNAQ, GNB1, GNG2, HRH1, ITPR1, NFKB1, PLCB1, PRKCB
Small molecules (5): 1,2-diacyl-sn-glycerol; 1-phosphatidyl-1D-myo-inositol 4,5-bisphosphate; 1D-myo-inositol 1,4,5-trisphosphate; calcium(2+); histamine

Pathway: Chlorcyclizine H1-Antihistamine Action